Fatty acid reduction for biolumincescence in Photorhabdus luminescens (Xenorhabdus luminescens)

Class: Lipid metabolism

Member: Long-chain acyl-protein thioester reductase, gene luxC, UniProt P23113, EC 1.2.1.50
  a long-chain fatty aldehyde + NADP(+) + CoA = a long-chain fatty acyl-CoA + NADPH + H(+) [RHEA:15437]
Member: Acyl transferase, gene luxD, UniProt P19197, EC 2.3.1.-
  Function: Acyl transferase is part of the fatty acid reductase system required for aldehyde biosynthesis; it produces fatty acids for the luminescent reaction.
  Evidence for the pathway: by sequence model
Member: Acyl transferase, gene luxD, UniProt P23148, EC 2.3.1.-
  Function: Acyl transferase is part of the fatty acid reductase system required for aldehyde biosynthesis; it produces fatty acids for the luminescent reaction.
  Evidence for the pathway: by sequence model
Member: Long-chain-fatty-acid--luciferin-component ligase, gene luxE, UniProt P19842, EC 6.2.1.19
  a long-chain fatty acid + L-cysteinyl-[protein] + ATP = an S-(long-chain fatty acyl)-L-cysteinyl-[protein] + AMP + diphosphate [RHEA:20101]
